Organism: Escherichia coli K-12 MG1655
EC: 1.-.-.-
General function: oxidoreductase activity

Gene Ontology:
Function: oxidoreductase activity

Protein: Uncharacterized oxidoreductase YbbO (ybbO, b0493, UniProt P0AFP4)